Caption: This figure delineates the core signaling network and targeted therapeutic strategies governing angiogenesis in HCC under hypoxic tumor microenvironment. During HCC progression, rapid tumor cell proliferation induces localized hypoxia, stabilizing HIF-1α and augmenting its transcriptional activity. HIF-1α directly drives the expression of pro-angiogenic factors, including VEGF, FGF, and Ang-1. Concurrently, pathways such as Notch, Wnt/β-catenin, Ang/Tie, and PI3K/AKT are hyperactivated, collectively promoting pathological angiogenesis. The resulting neovasculature facilitates oxygen and nutrient delivery, further accelerating tumor proliferation, metastasis, and drug resistance.Critical inter-pathway cross-talk underpins this process: The activation of the NICD is mechanistically linked to Wnt/β-catenin signaling, wherein NICD synergizes with β-catenin to amplify transcriptional output; FGF signaling stabilizes β-catenin via GSK-3β phosphorylation, enhancing Wnt pathway activity; and the PI3K/AKT-mTOR axis stabilizes HIF-1α, establishing a Positive feedback loop with VEGF to sustain angiogenic signaling.Therapeutic strategies target multiple regulatory nodes: Bevacizumab neutralizes VEGF ligands to inhibit endothelial activation; Sorafenib suppresses VEGFR and FGFR kinase activity; DZW-301 attenuates PI3K downstream signaling; ZIDI-8 inhibited γ-secretase inhibitor and CB-310 disrupted NICD nuclear translocation, thereby inhibiting notch signalling
Paper: Aberrant angiogenic signaling in HCC: therapeutic targeting and drug resistance. Hongtao Zhang, et al. Front Oncol. 2025;15(NA). PMC12213894, F1
Pathway figure: This figure delineates the core signaling network and targeted therapeutic strategies governing angiogenesis in HCC under hypoxic tumor microenvironment
